Pathway figure: Hypothetical neuronal mechanisms underlying inhibitory control of movements
Paper: Lateral habenula and periaqueductal gray neurons signal reward prediction error and continuity of reward expectancy to drive reward-seeking behavior. Hyunchan Lee, et al. Cell Rep. 2026 Feb 24;45(2). PMC13019782, F7

Caption: The interconnection between the PAG and AMY could play a key role in the inhibitory control of movements via dopamine neurons in the SNc and VTA. This pathway could enable dopamine neurons to integrate tonic signals from the PAG with phasic signals from the LHb. Furthermore, the PAG could be essential for integrating emotional information from the AMY and LHb, thereby orchestrating movement control through additional interactions with brain regions such as the forebrain, cerebellum, and other brainstem areas. This figure was created with BioRender.com
